Organism: Salmonella newport (strain SL254)

Sub-pathway: UDP-4-deoxy-4-formamido-beta-L-arabinose from UDP-alpha-D-glucuronate
Step 1 of 3: Bifunctional polymyxin resistance protein ArnA, gene arnA (SNSL254_A2484), UniProt B4SYX1, EC 2.1.2.13, 1.1.1.305
  UDP-alpha-D-glucuronate + NAD(+) = UDP-beta-L-threo-pentopyranos-4-ulose + CO2 + NADH [RHEA:24702]
  UDP-4-amino-4-deoxy-beta-L-arabinose + (6R)-10-formyltetrahydrofolate = UDP-4-deoxy-4-formamido-beta-L-arabinose + (6S)-5,6,7,8-tetrahydrofolate + H(+) [RHEA:24706]
  Evidence for the pathway: by sequence model
Step 2 of 3: UDP-4-amino-4-deoxy-L-arabinose--oxoglutarate aminotransferase, gene arnB (SNSL254_A2482), UniProt B4SYW9, EC 2.6.1.87
  UDP-4-amino-4-deoxy-beta-L-arabinose + 2-oxoglutarate = UDP-beta-L-threo-pentopyranos-4-ulose + L-glutamate [RHEA:24710]
  Cofactors: pyridoxal 5'-phosphate
  Evidence for the pathway: by sequence model
Step 3 of 3: Bifunctional polymyxin resistance protein ArnA, gene arnA (SNSL254_A2484), UniProt B4SYX1, EC 2.1.2.13, 1.1.1.305
  UDP-alpha-D-glucuronate + NAD(+) = UDP-beta-L-threo-pentopyranos-4-ulose + CO2 + NADH [RHEA:24702]
  UDP-4-amino-4-deoxy-beta-L-arabinose + (6R)-10-formyltetrahydrofolate = UDP-4-deoxy-4-formamido-beta-L-arabinose + (6S)-5,6,7,8-tetrahydrofolate + H(+) [RHEA:24706]
  Function: Bifunctional enzyme that catalyzes the oxidative decarboxylation of UDP-glucuronic acid (UDP-GlcUA) to UDP-4-keto-arabinose (UDP-Ara4O) and the addition of a formyl group to UDP-4-amino-4-deoxy-L-arabinose (UDP-L-Ara4N) to form UDP-L-4-formamido-arabinose (UDP-L-Ara4FN). The modified arabinose is attached to lipid A and is required for resistance to polymyxin and cationic antimicrobial peptides.
  Evidence for the pathway: by sequence model

Pathway: UDP-4-deoxy-4-formamido-beta-L-arabinose biosynthesis (nucleotide-sugar biosynthesis) in Salmonella newport (strain SL254).
